Compound: N(beta)-Epoxysuccinamoyl-DAP
KEGG compound C20967
Also called: N(beta)-Epoxysuccinamoyl-diaminopropionate; 3-({[(2R,3R)-3-Carbamoyloxiran-2-yl]carbonyl}amino)-L-alanine

Properties
* Formula: C7H11N3O5
* Exact mass: 217.0699
* Mol weight: 217.18

Reactions
* ATP + N(beta)-Epoxysuccinamoyl-DAP + L-Valine <=> ADP + Orthophosphate + N(beta)-Epoxysuccinamoyl-DAP-Val (R10941, EC 6.3.2.47)

Cross-references
* PubChem: 318172258
* ChEBI: 181411
